peptidylprolyl isomerase
Rhea reaction RHEA:16237 (part 3 of 4)

Enzyme classification: EC 5.2.1.8, peptidylprolyl isomerase
Equation: [protein]-peptidylproline (omega=180) = [protein]-peptidylproline (omega=0)
Left side:
- [protein]-peptidylproline (omega=180): GENERIC:10748; reactive part peptidylproline (omega=180) residue (CHEBI:83834)
Right side:
- [protein]-peptidylproline (omega=0): GENERIC:10747; reactive part peptidylproline (omega=0) residue (CHEBI:83833)
Reaction SMILES (left to right): *C(=O)[C@@H]1CCCN1C(*)=O>>*C(=O)[C@@H]1CCCN1C(*)=O
Status: approved, chemically balanced.
Gene Ontology function: GO:0003755 peptidyl-prolyl cis-trans isomerase activity
Cross-references: EcoCyc PEPTIDYLPROLYL-ISOMERASE-RXN; MetaCyc PEPTIDYLPROLYL-ISOMERASE-RXN; KEGG R04273

- Haemophilus influenzae (strain PittEE): tig, Trigger factor (A5UE12; by sequence model)
- Haemophilus influenzae (strain PittGG): tig, Trigger factor (A5UHJ5; by sequence model)
- Hahella chejuensis (strain KCTC 2396): surA, Chaperone SurA (Q2S9C1; by sequence model); tig, Trigger factor (Q2SK37; by sequence model)
- Halalkalibacterium halodurans (strain ATCC BAA-125 / DSM 18197 / FERM 7344 / JCM 9153 / C-125) (Bacillus halodurans): tig, Trigger factor (Q9K8F3); prsA, Foldase protein PrsA (Q9KDN4; by sequence model)
- Halorhodospira halophila (strain DSM 244 / SL1) (Ectothiorhodospira halophila (strain DSM 244 / SL1)): tig, Trigger factor (A1WUM8; by sequence model)
- Halothermothrix orenii (strain H 168 / OCM 544 / DSM 9562): tig, Trigger factor (B8CY75; by sequence model)
- Hamiltonella defensa subsp. Acyrthosiphon pisum (strain 5AT): tig, Trigger factor (C4K4P3; by sequence model)
- Helicobacter acinonychis (strain Sheeba): tig, Trigger factor (Q17XD2; by sequence model)
- Helicobacter hepaticus (strain ATCC 51449 / 3B1): tig, Trigger factor (Q7VIN8; by sequence model)
- Helicobacter pylori (strain ATCC 700392 / 26695) (Campylobacter pylori): slyD, FKBP-type peptidyl-prolyl cis-trans isomerase SlyD (O25748); ppiA, Peptidyl-prolyl cis-trans isomerase (O25982); HP_0175, Putative peptidyl-prolyl cis-trans isomerase HP_0175 (P56112); tig, Trigger factor (P56420)
- Helicobacter pylori (strain DSM 105292 / G27): tig, Trigger factor (B5Z7F7; by sequence model)
- Helicobacter pylori (strain HPAG1): tig, Trigger factor (Q1CT75; by sequence model)
- Helicobacter pylori (strain J99 / ATCC 700824) (Campylobacter pylori J99): ppiA, Peptidyl-prolyl cis-trans isomerase (Q9ZJH5); slyD, FKBP-type peptidyl-prolyl cis-trans isomerase SlyD (Q9ZK89); tig, Trigger factor (Q9ZL49); jhp_0161, Putative peptidyl-prolyl cis-trans isomerase jhp_0161 (Q9ZMQ7)
- Helicobacter pylori (strain P12): tig, Trigger factor (B6JM26; by sequence model)
- Helicobacter pylori (strain Shi470): tig, Trigger factor (B2UT36; by sequence model)
- Hemicentrotus pulcherrimus (Sea urchin) (Strongylocentrotus pulcherrimus): Peptidyl-prolyl cis-trans isomerase (P91791)
- Herminiimonas arsenicoxydans: tig, Trigger factor (A4G5X2; by sequence model)
- Herpetosiphon aurantiacus (strain ATCC 23779 / DSM 785 / 114-95): tig, Trigger factor (A9AUT1; by sequence model)
- Histophilus somni (strain 129Pt) (Haemophilus somnus): tig, Trigger factor (Q0I4F2; by sequence model)
- Histophilus somni (strain 2336) (Haemophilus somnus): tig, Trigger factor (B0UW21; by sequence model)
- Hydrogenovibrio crunogenus (strain DSM 25203 / XCL-2) (Thiomicrospira crunogena): surA, Chaperone SurA (Q31F26; by sequence model); tig, Trigger factor (Q31GF2; by sequence model)
- Hylobates lar (Lar gibbon) (White-handed gibbon): PPIA, Peptidyl-prolyl cis-trans isomerase A (Q0ZQK8; by similarity)
- Hyphomonas neptunium (strain ATCC 15444): tig, Trigger factor (Q0C0H6; by sequence model)
- Idiomarina loihiensis (strain ATCC BAA-735 / DSM 15497 / L2-TR): surA, Chaperone SurA (Q5QVN9; by sequence model); tig, Trigger factor (Q5QXN7; by sequence model)
- Jannaschia sp. (strain CCS1): tig, Trigger factor (Q28RY2; by sequence model)
- Janthinobacterium sp. (strain Marseille) (Minibacterium massiliensis): tig, Trigger factor (A6SY73; by sequence model)
- Kineococcus radiotolerans (strain ATCC BAA-149 / DSM 14245 / SRS30216): tig, Trigger factor (A6WDU2; by sequence model)
- Klebsiella oxytoca: nifM, Putative peptidyl-prolyl cis-trans isomerase NifM (P0A3Z0)
- Klebsiella pneumoniae: nifM, Putative peptidyl-prolyl cis-trans isomerase NifM (P0A3Y9)
- Klebsiella pneumoniae subsp. pneumoniae (strain ATCC 700721 / MGH 78578): tig, Trigger factor (A6T5H9; by sequence model)
- Klebsiella variicola (strain 342) (Klebsiella pneumoniae): tig, Trigger factor (B5Y0U3; by sequence model)
- Kluyveromyces lactis (strain ATCC 8585 / CBS 2359 / DSM 70799 / NBRC 1267 / NRRL Y-1140 / WM37) (Yeast) (Candida sphaerica): RRD2, Serine/threonine-protein phosphatase 2A activator 2 (Q6CKF0); CPR6, Peptidyl-prolyl cis-trans isomerase D (Q6CL78); FPR2, FK506-binding protein 2 (Q6CUZ8); FPR3, FK506-binding protein 3 (Q6CWE8); FPR1, FK506-binding protein 1 (Q6CX30); RRD1, Serine/threonine-protein phosphatase 2A activator 1 (Q6CYH1)
- Kocuria rhizophila (strain ATCC 9341 / DSM 348 / NBRC 103217 / DC2201): tig, Trigger factor (B2GGB4; by sequence model)
- Koribacter versatilis (strain Ellin345): tig, Trigger factor (Q1IRD7; by sequence model)
- Kosmotoga olearia (strain ATCC BAA-1733 / DSM 21960 / TBF 19.5.1): tig, Trigger factor (C5CGV0; by sequence model)
- Lachnoclostridium phytofermentans (strain ATCC 700394 / DSM 18823 / ISDg) (Clostridium phytofermentans): tig, Trigger factor (A9KSW9; by sequence model)
- Lacticaseibacillus casei (strain BL23) (Lactobacillus casei): tig, Trigger factor (B3WE40; by sequence model)
- Lacticaseibacillus paracasei (Lactobacillus paracasei): prsA, Foldase protein PrsA (Q02473)
- Lacticaseibacillus paracasei (strain ATCC 334 / BCRC 17002 / CCUG 31169 / CIP 107868 / KCTC 3260 / NRRL B-441) (Lactobacillus paracasei): tig, Trigger factor (Q039K4; by sequence model)
- Lactiplantibacillus plantarum (strain ATCC BAA-793 / NCIMB 8826 / WCFS1) (Lactobacillus plantarum): prsA2, Foldase protein PrsA 2 (Q88T16); tig, Trigger factor (Q88VE1; by sequence model); prsA1, Foldase protein PrsA 1 (Q88X05)
- Lactobacillus acidophilus (strain ATCC 700396 / NCK56 / N2 / NCFM): tig, Trigger factor (Q5FKR7; by sequence model)
- Lactobacillus delbrueckii subsp. bulgaricus (strain ATCC 11842 / DSM 20081 / BCRC 10696 / JCM 1002 / NBRC 13953 / NCIMB 11778 / NCTC 12712 / WDCM 00102 / Lb 14): tig, Trigger factor (Q1GAP9; by sequence model)
- Lactobacillus delbrueckii subsp. bulgaricus (strain ATCC BAA-365 / Lb-18): tig, Trigger factor (Q04B36; by sequence model)
- Lactobacillus gasseri (strain ATCC 33323 / DSM 20243 / BCRC 14619 / CIP 102991 / JCM 1131 / KCTC 3163 / NCIMB 11718 / NCTC 13722 / AM63): tig, Trigger factor (Q042T6; by sequence model)
- Lactobacillus helveticus (strain DPC 4571): tig, Trigger factor (A8YUS3; by sequence model)
- Lactobacillus johnsonii (strain CNCM I-12250 / La1 / NCC 533): prsA1, Foldase protein PrsA 1 (P60750); prsA2, Foldase protein PrsA 2 (P60810)
- Lactococcus lactis subsp. cremoris (Streptococcus cremoris): prsA, Foldase protein PrsA (P0C2B5)
- Lactococcus lactis subsp. cremoris (strain MG1363): tig, Trigger factor (A2RIM8; by sequence model)
- Lactococcus lactis subsp. cremoris (strain SK11): prsA, Foldase protein PrsA (Q02VE3); tig, Trigger factor (Q031H9; by sequence model)
- Lactococcus lactis subsp. lactis (strain IL1403) (Streptococcus lactis): prsA, Foldase protein PrsA (Q9CEV9); tig, Trigger factor (Q9CI15)
- Laribacter hongkongensis (strain HLHK9): tig, Trigger factor (C1D538; by sequence model)
- Latilactobacillus sakei subsp. sakei (strain 23K) (Lactobacillus sakei subsp. sakei): tig, Trigger factor (Q38WR8; by sequence model); prsA, Foldase protein PrsA (Q38XZ9; by sequence model)
- Lawsonia intracellularis (strain PHE/MN1-00): tig, Trigger factor (Q1MQ80; by sequence model)
- Legionella longbeachae: mip, Outer membrane protein MIP (P53605)
- Legionella micdadei (Tatlockia micdadei): mip, Outer membrane protein MIP (P31106)
- Legionella pneumophila: mip, Outer membrane protein MIP (Q70YI1)
- Legionella pneumophila (strain Corby): tig, Trigger factor (A5ID18; by sequence model); mip, Outer membrane protein MIP (A5IGB8)
- Legionella pneumophila (strain Lens): tig, Trigger factor (Q5WVI9; by sequence model); surA, Chaperone SurA (Q5WZN0; by sequence model)
- Legionella pneumophila (strain Paris): tig, Trigger factor (Q5X450; by sequence model); surA, Chaperone SurA (Q5X877; by sequence model)
- Legionella pneumophila subsp. pneumophila (strain Philadelphia 1 / ATCC 33152 / DSM 7513): tig, Trigger factor (Q5ZUD8; by sequence model); mip, Outer membrane protein MIP (Q5ZXE0); surA, Chaperone SurA (Q5ZYR3; by sequence model)
- Leifsonia xyli subsp. xyli (strain CTCB07): tig, Trigger factor (Q6AG00; by sequence model)
- Leptospira borgpetersenii serovar Hardjo-bovis (strain JB197): tig, Trigger factor (Q04TR5; by sequence model)
- Leptospira borgpetersenii serovar Hardjo-bovis (strain L550): tig, Trigger factor (Q052U7; by sequence model)
- Leptospira interrogans serogroup Icterohaemorrhagiae serovar Lai (strain 56601): tig, Trigger factor (Q8F351; by sequence model)
- Leptospira interrogans serogroup Icterohaemorrhagiae serovar copenhageni (strain Fiocruz L1-130): tig, Trigger factor (Q72SG7; by sequence model)
- Leptothrix cholodnii (strain ATCC 51168 / LMG 8142 / SP-6) (Leptothrix discophora (strain SP-6)): tig, Trigger factor (B1Y6H4; by sequence model)
- Leuconostoc citreum (strain KM20): tig, Trigger factor (B1MXT7; by sequence model)
- Leuconostoc mesenteroides subsp. mesenteroides (strain ATCC 8293 / DSM 20343 / BCRC 11652 / CCM 1803 / JCM 6124 / NCDO 523 / NBRC 100496 / NCIMB 8023 / NCTC 12954 / NRRL B-1118 / 37Y): tig, Trigger factor (Q03W08; by sequence model)
- Levilactobacillus brevis (strain ATCC 367 / BCRC 12310 / CIP 105137 / JCM 1170 / LMG 11437 / NCIMB 947 / NCTC 947) (Lactobacillus brevis): prsA, Foldase protein PrsA (Q03QE1; by sequence model); tig, Trigger factor (Q03QN6; by sequence model)
- Ligilactobacillus salivarius (strain UCC118) (Lactobacillus salivarius): tig, Trigger factor (Q1WU82; by sequence model); prsA, Foldase protein PrsA (Q1WUQ1; by sequence model)
- Limosilactobacillus fermentum (strain NBRC 3956 / LMG 18251) (Lactobacillus fermentum): tig, Trigger factor (B2GBC3; by sequence model)
- Limosilactobacillus reuteri (strain DSM 20016) (Lactobacillus reuteri): tig, Trigger factor (A5VJ93; by sequence model)
- Limosilactobacillus reuteri subsp. reuteri (strain JCM 1112) (Lactobacillus reuteri): tig, Trigger factor (B2G6R3; by sequence model)
- Listeria innocua serovar 6a (strain ATCC BAA-680 / CLIP 11262): prsA2, Foldase protein PrsA 2 (Q929F4); prsA1, Foldase protein PrsA 1 (Q92BR2); tig, Trigger factor (Q92C85; by sequence model)
- Listeria monocytogenes serotype 4a (strain HCC23): tig, Trigger factor (B8DHN8; by sequence model)
- Listeria monocytogenes serotype 4b (strain CLIP80459): tig, Trigger factor (C1L2H5; by sequence model)
- Listeria monocytogenes serotype 4b (strain F2365): prsA2, Foldase protein PrsA 2 (Q71XE6; by sequence model); prsA1, Foldase protein PrsA 1 (Q71ZM6; by sequence model); tig, Trigger factor (Q720F5; by sequence model)
- Listeria monocytogenes serovar 1/2a (strain ATCC BAA-679 / EGD-e): prsA2, Foldase protein PrsA 2 (Q8Y557); prsA1, Foldase protein PrsA 1 (Q8Y759); tig, Trigger factor (Q8Y7L0; by sequence model)
- Listeria welshimeri serovar 6b (strain ATCC 35897 / DSM 20650 / CCUG 15529 / CIP 8149 / NCTC 11857 / SLCC 5334 / V8): tig, Trigger factor (A0AI70; by sequence model)
- Lottia gigantea (Giant owl limpet): Putative peptidyl-prolyl cis-trans isomerase (B3A0R0; by similarity)
- Lupinus luteus (European yellow lupine): Peptidyl-prolyl cis-trans isomerase (O49886)
- Lysinibacillus sphaericus (strain C3-41): tig, Trigger factor (B1HVE6; by sequence model)
- Macaca fascicularis (Crab-eating macaque) (Cynomolgus monkey): PIN1, Peptidyl-prolyl cis-trans isomerase NIMA-interacting 1 (Q4R383; by similarity)
- Macaca mulatta (Rhesus macaque): PPIA, Peptidyl-prolyl cis-trans isomerase A (P62940; by similarity)
- Macrococcoides caseolyticum (strain JCSC5402) (Macrococcus caseolyticus): tig, Trigger factor (B9E748; by sequence model)
- Magnetococcus marinus (strain ATCC BAA-1437 / JCM 17883 / MC-1): tig, Trigger factor (A0LDT5; by sequence model)
- Malacoplasma penetrans (strain HF-2) (Mycoplasma penetrans): tig, Trigger factor (Q8EV76; by sequence model)
- Malus domestica (Apple) (Pyrus malus): PIN1, Peptidyl-prolyl cis-trans isomerase Pin1 (Q94G00)
- Mannheimia succiniciproducens (strain KCTC 0769BP / MBEL55E): tig, Trigger factor (Q65RF4; by sequence model)
- Maricaulis maris (strain MCS10) (Caulobacter maris): tig, Trigger factor (Q0AQ08; by sequence model)
- Maridesulfovibrio salexigens (strain ATCC 14822 / DSM 2638 / NCIMB 8403 / VKM B-1763) (Desulfovibrio salexigens): tig, Trigger factor (C6BVE8; by sequence model)
- Marinobacter nauticus (strain ATCC 700491 / DSM 11845 / VT8) (Marinobacter aquaeolei): tig, Trigger factor (A1U1Q4; by sequence model)
- Marinomonas sp. (strain MWYL1): tig, Trigger factor (A6VW19; by sequence model)
- Mesomycoplasma hyopneumoniae (strain 232) (Mycoplasma hyopneumoniae): tig, Trigger factor (Q601G9; by sequence model)
- Mesomycoplasma hyopneumoniae (strain 7448) (Mycoplasma hyopneumoniae): tig, Trigger factor (Q4A8L6; by sequence model)
- Mesomycoplasma hyopneumoniae (strain J / ATCC 25934 / NCTC 10110) (Mycoplasma hyopneumoniae): tig, Trigger factor (Q4AAI5; by sequence model)
- Mesoplasma florum (strain ATCC 33453 / NBRC 100688 / NCTC 11704 / L1) (Acholeplasma florum): tig, Trigger factor (Q6F159; by sequence model)
- Mesorhizobium japonicum (strain LMG 29417 / CECT 9101 / MAFF 303099) (Mesorhizobium loti (strain MAFF 303099)): tig, Trigger factor (Q98LE8; by sequence model)
- Methanocaldococcus jannaschii (strain ATCC 43067 / DSM 2661 / JAL-1 / JCM 10045 / NBRC 100440) (Methanococcus jannaschii): MJ0278, Short-type peptidyl-prolyl cis-trans isomerase (Q57726; by similarity); MJ0825, Long-type peptidyl-prolyl cis-trans isomerase (Q58235; by similarity)
- Methylibium petroleiphilum (strain ATCC BAA-1232 / LMG 22953 / PM1): tig, Trigger factor (A2SFB4; by sequence model)
- Methylobacillus flagellatus (strain ATCC 51484 / DSM 6875 / VKM B-1610 / KT): surA, Chaperone SurA (Q1GZC0; by sequence model); tig, Trigger factor (Q1H1G1; by sequence model)
- Methylobacterium nodulans (strain LMG 21967 / CNCM I-2342 / ORS 2060): tig, Trigger factor (B8IN25; by sequence model)
- Methylobacterium radiotolerans (strain ATCC 27329 / DSM 1819 / JCM 2831 / NBRC 15690 / NCIMB 10815 / 0-1): tig, Trigger factor (B1LV84; by sequence model)
- Methylobacterium sp. (strain 4-46): tig, Trigger factor (B0UD17; by sequence model)
- Methylocella silvestris (strain DSM 15510 / CIP 108128 / LMG 27833 / NCIMB 13906 / BL2): tig, Trigger factor (B8EIL1; by sequence model)
- Methylococcus capsulatus (strain ATCC 33009 / NCIMB 11132 / Bath): surA, Chaperone SurA (Q60B78; by sequence model)
- Methylorubrum extorquens (strain CM4 / NCIMB 13688) (Methylobacterium extorquens): tig, Trigger factor (B7KNS9; by sequence model)
- Methylorubrum extorquens (strain PA1) (Methylobacterium extorquens): tig, Trigger factor (A9W5F4; by sequence model)
- Methylorubrum populi (strain ATCC BAA-705 / NCIMB 13946 / BJ001) (Methylobacterium populi): tig, Trigger factor (B1Z9C6; by sequence model)
- Microcystis aeruginosa (strain NIES-843 / IAM M-2473): tig, Trigger factor (B0JL93; by sequence model)
- Moorella thermoacetica (strain ATCC 39073 / JCM 9320): tig, Trigger factor (Q2RL32; by sequence model)
- Mycobacterium avium (strain 104): tig, Trigger factor (A0QDF1; by sequence model)
- Mycobacterium bovis (strain ATCC BAA-935 / AF2122/97): ppiA, Probable peptidyl-prolyl cis-trans isomerase A (P65763); tig, Trigger factor (Q7TYJ1; by sequence model)
- Mycobacterium bovis (strain BCG / Pasteur 1173P2): tig, Trigger factor (A1KLF8; by sequence model)
- Mycobacterium bovis (strain BCG / Tokyo 172 / ATCC 35737 / TMC 1019): tig, Trigger factor (C1AES9; by sequence model)
- Mycobacterium leprae (strain Br4923): tig, Trigger factor (B8ZRP5; by sequence model)
- Mycobacterium leprae (strain TN): ppiB, Probable peptidyl-prolyl cis-trans isomerase B (P46697); tig, Trigger factor (Q9CBY2; by sequence model); ppiA, Probable peptidyl-prolyl cis-trans isomerase A (Q9CDE9)
- Mycobacterium marinum (strain ATCC BAA-535 / M): tig, Trigger factor (B2HNG6; by sequence model)
- Mycobacterium sp. (strain JLS): tig, Trigger factor (A3Q2I4; by sequence model)
- Mycobacterium sp. (strain KMS): tig, Trigger factor (A1UJ38; by sequence model)
- Mycobacterium sp. (strain MCS): tig, Trigger factor (Q1B5Z8; by sequence model)
- Mycobacterium tuberculosis (strain ATCC 25177 / H37Ra): tig, Trigger factor (A5U5F8; by sequence model)
- Mycobacterium tuberculosis (strain CDC 1551 / Oshkosh): tig, Trigger factor (P9WG54; by sequence model); ppiB, Probable peptidyl-prolyl cis-trans isomerase B (P9WHW0); ppiA, Peptidyl-prolyl cis-trans isomerase A (P9WHW2)
- Mycobacterium ulcerans (strain Agy99): tig, Trigger factor (A0PU35; by sequence model)
- Mycobacteroides abscessus (strain ATCC 19977 / DSM 44196 / CCUG 20993 / CIP 104536 / JCM 13569 / NCTC 13031 / TMC 1543 / L948) (Mycobacterium abscessus): tig, Trigger factor (B1MMV3; by sequence model)
- Mycolicibacterium gilvum (strain PYR-GCK) (Mycobacterium gilvum (strain PYR-GCK)): tig, Trigger factor (A4T2P3; by sequence model)
- Mycolicibacterium paratuberculosis (strain ATCC BAA-968 / K-10) (Mycobacterium paratuberculosis): tig, Trigger factor (Q73XM7; by sequence model)
- Mycolicibacterium smegmatis (strain ATCC 700084 / mc(2)155) (Mycobacterium smegmatis): tig, Trigger factor (A0R199; by sequence model)
- Mycolicibacterium vanbaalenii (strain DSM 7251 / JCM 13017 / BCRC 16820 / KCTC 9966 / NRRL B-24157 / PYR-1) (Mycobacterium vanbaalenii): tig, Trigger factor (A1TCB8; by sequence model)
- Mycoplasma capricolum subsp. capricolum (strain California kid / ATCC 27343 / NCTC 10154): tig, Trigger factor (Q2SRX4; by sequence model)
- Mycoplasma mobile (strain ATCC 43663 / 163K / NCTC 11711) (Mesomycoplasma mobile): tig, Trigger factor (Q6KIK5; by sequence model)
- Mycoplasma mycoides subsp. mycoides SC (strain CCUG 32753 / NCTC 10114 / PG1): tig, Trigger factor (Q6MTF5; by sequence model)
- Mycoplasmoides gallisepticum (strain R(low / passage 15 / clone 2)) (Mycoplasma gallisepticum): tig, Trigger factor (Q7NBA6; by sequence model)
- Mycoplasmoides genitalium (strain ATCC 33530 / DSM 19775 / NCTC 10195 / G37) (Mycoplasma genitalium): tig, Trigger factor (P47480)
- Mycoplasmoides pneumoniae (strain ATCC 29342 / M129 / Subtype 1) (Mycoplasma pneumoniae): tig, Trigger factor (P75454)
- Mycoplasmopsis pulmonis (strain UAB CTIP) (Mycoplasma pulmonis): tig, Trigger factor (Q98R01; by sequence model)
- Mycoplasmopsis synoviae (strain 53) (Mycoplasma synoviae): tig, Trigger factor (Q4A5G1; by sequence model)
- Mycosarcoma maydis (Corn smut fungus) (Ustilago maydis): CYP6, Peptidyl-prolyl cis-trans isomerase-like 4 (P0C196); CPR6, Peptidyl-prolyl cis-trans isomerase D (Q4P0V4); RRD1, Serine/threonine-protein phosphatase 2A activator 1 (Q4P4W3); CYP8, Peptidyl-prolyl cis-trans isomerase-like 2 (Q4P555); CYP3, Peptidyl-prolyl cis-trans isomerase H (Q4P6X6); CWC27, Peptidyl-prolyl isomerase CWC27 (Q4P7H2); CYP10, Peptidyl-prolyl cis-trans isomerase-like 3 (Q4PCH8); RRD2, Serine/threonine-protein phosphatase 2A activator 2 (Q4PCR0); FPR4, FK506-binding protein 4 (Q4PIN7; by similarity)
- Myxococcus xanthus (strain DK1622): tig, Trigger factor (Q1DAT1; by sequence model)
- Naegleria fowleri (Brain eating amoeba): Peptidyl-prolyl cis-trans isomerase (P84342; curator inference)
- Natranaerobius thermophilus (strain ATCC BAA-1301 / DSM 18059 / JW/NM-WN-LF): tig, Trigger factor (B2A157; by sequence model)
- Neisseria gonorrhoeae (strain ATCC 700825 / FA 1090): tig, Trigger factor (Q5F915; by sequence model)
- Neisseria gonorrhoeae (strain NCCP11945): tig, Trigger factor (B4RMG6; by sequence model)
- Neisseria meningitidis serogroup A / serotype 4A (strain DSM 15465 / Z2491): fbp, FK506-binding protein (P56989); tig, Trigger factor (Q9JU32)
- Neisseria meningitidis serogroup B (strain ATCC BAA-335 / MC58): fbp, FK506-binding protein (P0A0W2); fkpA, Probable FKBP-type peptidyl-prolyl cis-trans isomerase FkpA (Q9JYI8); tig, Trigger factor (Q9JZ37)
- Neisseria meningitidis serogroup C: fbp, FK506-binding protein (P0A0W3)
- Neisseria meningitidis serogroup C (strain 053442): tig, Trigger factor (A9LZP0; by sequence model)
- Neisseria meningitidis serogroup C / serotype 2a (strain ATCC 700532 / DSM 15464 / FAM18): tig, Trigger factor (A1KUE0; by sequence model)
- Neospora caninum (Coccidian parasite): Peptidyl-prolyl cis-trans isomerase (P84343; by similarity)
- Nitratidesulfovibrio vulgaris (strain ATCC 29579 / DSM 644 / CCUG 34227 / NCIMB 8303 / VKM B-1760 / Hildenborough) (Desulfovibrio vulgaris): tig, Trigger factor (Q72CE9; by sequence model)
- Nitratidesulfovibrio vulgaris (strain DP4) (Desulfovibrio vulgaris): tig, Trigger factor (A1VE86; by sequence model)
- Nitratidesulfovibrio vulgaris (strain DSM 19637 / Miyazaki F) (Desulfovibrio vulgaris): tig, Trigger factor (B8DNL3; by sequence model)
- Nitratiruptor sp. (strain SB155-2): tig, Trigger factor (A6Q1C0; by sequence model)
- Nitrobacter hamburgensis (strain DSM 10229 / NCIMB 13809 / X14): tig, Trigger factor (Q1QL75; by sequence model)
- Nitrobacter winogradskyi (strain ATCC 25391 / DSM 10237 / CIP 104748 / NCIMB 11846 / Nb-255): tig, Trigger factor (Q3SRD1; by sequence model)
- Nitrosococcus oceani (strain ATCC 19707 / BCRC 17464 / JCM 30415 / NCIMB 11848 / C-107): surA, Chaperone SurA (Q3JAF1; by sequence model); tig, Trigger factor (Q3JAJ7; by sequence model)
- Nitrosomonas europaea (strain ATCC 19718 / CIP 103999 / KCTC 2705 / NBRC 14298): surA, Chaperone SurA (Q82W17; by sequence model); tig, Trigger factor (Q82Y58; by sequence model)
- Nitrosomonas eutropha (strain DSM 101675 / C91 / Nm57): tig, Trigger factor (Q0AJI1; by sequence model)
- Nitrosospira multiformis (strain ATCC 25196 / NCIMB 11849 / C 71): tig, Trigger factor (Q2Y6I9; by sequence model); surA, Chaperone SurA (Q2YBP3; by sequence model)
- Nocardia farcinica (strain IFM 10152): tig, Trigger factor (Q5Z064; by sequence model)
- Nocardioides sp. (strain ATCC BAA-499 / JS614): tig, Trigger factor (A1SME5; by sequence model)
- Nomascus leucogenys (Northern white-cheeked gibbon) (Hylobates leucogenys): PPIA, Peptidyl-prolyl cis-trans isomerase A (Q0ZQK7; by similarity)
- Nostoc punctiforme (strain ATCC 29133 / PCC 73102): tig, Trigger factor (B2IT89; by sequence model)
- Nostoc sp. (strain PCC 7120 / SAG 25.82 / UTEX 2576): tig, Trigger factor (Q8YQX9; by sequence model)
- Novosphingobium aromaticivorans (strain ATCC 700278 / DSM 12444 / CCUG 56034 / CIP 105152 / NBRC 16084 / F199): tig, Trigger factor (Q2G3S9; by sequence model)
- Oceanobacillus iheyensis (strain DSM 14371 / CIP 107618 / JCM 11309 / KCTC 3954 / HTE831): tig, Trigger factor (Q8CXB7; by sequence model); prsA, Foldase protein PrsA (Q8CXK4; by sequence model)
- Oenococcus oeni (Leuconostoc oenos): tig, Trigger factor (Q9RLJ3)
- Oenococcus oeni (strain ATCC BAA-331 / PSU-1): tig, Trigger factor (Q04D98; by sequence model)
- Oleidesulfovibrio alaskensis (strain ATCC BAA-1058 / DSM 17464 / G20) (Desulfovibrio alaskensis): tig, Trigger factor (Q30Z77; by sequence model)
- Onion yellows phytoplasma (strain OY-M): tig, Trigger factor (Q6YQC6; by sequence model)
- Opitutus terrae (strain DSM 11246 / JCM 15787 / PB90-1): tig, Trigger factor (B1ZW06; by sequence model)
- Orpinomyces sp. (strain PC-2): CYPB, Peptidyl-prolyl cis-trans isomerase B (Q01490)
- Paenarthrobacter aurescens (strain TC1): tig, Trigger factor (A1R7A5; by sequence model)
- Pan paniscus (Pygmy chimpanzee) (Bonobo): PPIA, Peptidyl-prolyl cis-trans isomerase A (Q0ZQL2; by similarity)
- Pan troglodytes (Chimpanzee): PPIA, Peptidyl-prolyl cis-trans isomerase A (Q0ZQL1; by similarity)
- Papio anubis (Olive baboon): PPIA, Peptidyl-prolyl cis-trans isomerase A (P62941; by similarity)
- Paraburkholderia phymatum (strain DSM 17167 / CIP 108236 / LMG 21445 / STM815) (Burkholderia phymatum): tig, Trigger factor (B2JGL4; by sequence model)
- Paraburkholderia phytofirmans (strain DSM 17436 / LMG 22146 / PsJN) (Burkholderia phytofirmans): tig, Trigger factor (B2T3Z9; by sequence model)
- Paraburkholderia xenovorans (strain LB400): tig, Trigger factor (Q13Z16; by sequence model); surA, Chaperone SurA (Q145L3; by sequence model)
- Paracidovorax citrulli (strain AAC00-1) (Acidovorax citrulli): tig, Trigger factor (A1TM63; by sequence model)
- Paracoccus denitrificans (strain Pd 1222): tig, Trigger factor (A1B0F4; by sequence model)
- Parafrankia sp. (strain EAN1pec): tig, Trigger factor (A8L1X3; by sequence model)
- Paramagnetospirillum magneticum (strain ATCC 700264 / AMB-1) (Magnetospirillum magneticum): tig, Trigger factor (Q2W3H8; by sequence model)
- Paramecium primaurelia: Peptidyl-prolyl cis-trans isomerase (O00845)
- Parasynechococcus marenigrum (strain WH8102): tig, Trigger factor (Q7UA35; by sequence model)
- Parvibaculum lavamentivorans (strain DS-1 / DSM 13023 / NCIMB 13966): tig, Trigger factor (A7HY57; by sequence model)
- Pectobacterium atrosepticum (strain SCRI 1043 / ATCC BAA-672) (Erwinia carotovora subsp. atroseptica): surA, Chaperone SurA (Q6D0E2; by sequence model); tig, Trigger factor (Q6D828; by sequence model)
- Pectobacterium carotovorum subsp. carotovorum (strain PC1): tig, Trigger factor (C6DB54; by sequence model)
- Pediococcus pentosaceus (strain ATCC 25745 / CCUG 21536 / LMG 10740 / 183-1w): tig, Trigger factor (Q03F26; by sequence model); prsA, Foldase protein PrsA (Q03GD4; by sequence model)
- Pelagibacter ubique (strain HTCC1062): tig, Trigger factor (Q4FM95; by sequence model)
- Pelobacter propionicus (strain DSM 2379 / NBRC 103807 / OttBd1): tig, Trigger factor (A1AN86; by sequence model)
- Pelodictyon phaeoclathratiforme (strain DSM 5477 / BU-1): tig, Trigger factor (B4SFE7; by sequence model)
- Pelotomaculum thermopropionicum (strain DSM 13744 / JCM 10971 / SI): tig, Trigger factor (A5D446; by sequence model)
- Penicillium glabrum (Penicillium frequentans): Peptidyl-prolyl cis-trans isomerase (P85444; by similarity)
- Photobacterium profundum (strain SS9): tig, Trigger factor (Q6LNV9; by sequence model); surA, Chaperone SurA (Q6LV39; by sequence model)
- Photorhabdus laumondii subsp. laumondii (strain DSM 15139 / CIP 105565 / TT01) (Photorhabdus luminescens subsp. laumondii): tig, Trigger factor (Q7N0L2; by sequence model); surA, Chaperone SurA (Q7N8V5; by sequence model)
- Picosynechococcus sp. (strain ATCC 27264 / PCC 7002 / PR-6) (Agmenellum quadruplicatum): tig, Trigger factor (B1XL18; by sequence model)
- Pinus pinaster (Maritime pine): 70 kDa peptidyl-prolyl isomerase (P81104)
- Podospora anserina (Pleurage anserina): FPR2, FK506-binding protein 2 (Q86ZF2)
- Polaromonas naphthalenivorans (strain CJ2): tig, Trigger factor (A1VRH9; by sequence model)
- Polaromonas sp. (strain JS666 / ATCC BAA-500): surA, Chaperone SurA (Q121Q4; by sequence model); tig, Trigger factor (Q12BY3; by sequence model)
- Polynucleobacter asymbioticus (strain DSM 18221 / CIP 109841 / QLW-P1DMWA-1) (Polynucleobacter necessarius subsp. asymbioticus): tig, Trigger factor (A4SXD5; by sequence model)
- Polynucleobacter necessarius subsp. necessarius (strain STIR1): tig, Trigger factor (B1XUT0; by sequence model)
- Pongo abelii (Sumatran orangutan) (Pongo pygmaeus abelii): PPWD1, Peptidylprolyl isomerase domain and WD repeat-containing protein 1 (Q5NVL7; by similarity); PPIE, Peptidyl-prolyl cis-trans isomerase E (Q5R723; by similarity); FKBP14, Peptidyl-prolyl cis-trans isomerase FKBP14 (Q5R941; by similarity); FKBP7, Peptidyl-prolyl cis-trans isomerase FKBP7 (Q5RET2); FKBP5, Peptidyl-prolyl cis-trans isomerase FKBP5 (Q5RF88)
- Pongo pygmaeus (Bornean orangutan): PPIA, Peptidyl-prolyl cis-trans isomerase A (Q5R8S7; by similarity)
- Porphyromonas gingivalis (strain ATCC 33277 / DSM 20709 / CIP 103683 / JCM 12257 / NCTC 11834 / 2561): bamJ, Outer membrane protein assembly factor BamJ (B2RH82; by sequence model)
- Prochlorococcus marinus (strain AS9601): tig, Trigger factor (A2BTN6; by sequence model)
- Prochlorococcus marinus (strain MIT 9211): tig, Trigger factor (A9BD99; by sequence model)
- Prochlorococcus marinus (strain MIT 9215): tig, Trigger factor (A8G7G0; by sequence model)
- Prochlorococcus marinus (strain MIT 9301): tig, Trigger factor (A3PFE3; by sequence model)
- Prochlorococcus marinus (strain MIT 9303): tig, Trigger factor (A2C5R7; by sequence model)
- Prochlorococcus marinus (strain MIT 9312): tig, Trigger factor (Q317Y7; by sequence model)
- Prochlorococcus marinus (strain MIT 9313): tig, Trigger factor (Q7V991; by sequence model)
- Prochlorococcus marinus (strain MIT 9515): tig, Trigger factor (A2BZ41; by sequence model)
- Prochlorococcus marinus (strain NATL1A): tig, Trigger factor (A2C5C0; by sequence model)
- Prochlorococcus marinus (strain NATL2A): tig, Trigger factor (Q46ID5; by sequence model)
- Prochlorococcus marinus (strain SARG / CCMP1375 / SS120): tig, Trigger factor (Q7V9L7; by sequence model)
- Prochlorococcus marinus subsp. pastoris (strain CCMP1986 / NIES-2087 / MED4): tig, Trigger factor (Q7UZK8; by sequence model)
- Prosthecochloris aestuarii (strain DSM 271 / SK 413): tig, Trigger factor (B4S4S0; by sequence model)
- Proteus mirabilis (strain HI4320): tig, Trigger factor (B4EU52; by sequence model)
- Protochlamydia amoebophila (strain UWE25): tig, Trigger factor (Q6MBF0; by sequence model)
- Pseudarthrobacter chlorophenolicus (strain ATCC 700700 / DSM 12829 / CIP 107037 / JCM 12360 / KCTC 9906 / NCIMB 13794 / A6) (Arthrobacter chlorophenolicus): tig, Trigger factor (B8HA36; by sequence model)
- Pseudoalteromonas atlantica (strain T6c / ATCC BAA-1087): surA, Chaperone SurA (Q15QB3; by sequence model); tig, Trigger factor (Q15R45; by sequence model)
- Pseudoalteromonas translucida (strain TAC 125): tig, Trigger factor (Q3IF53; by sequence model); surA, Chaperone SurA (Q3IFD3; by sequence model)
- Pseudomonas aeruginosa (strain ATCC 15692 / DSM 22644 / CIP 104116 / JCM 14847 / LMG 12228 / 1C / PRS 101 / PAO1): fkl, Probable FKBP-type 25 kDa peptidyl-prolyl cis-trans isomerase (P30417); ppiA, Peptidyl-prolyl cis-trans isomerase A (Q59641); tig, Trigger factor (Q9I2U2; by sequence model); surA, Chaperone SurA (Q9I5U3; by sequence model)
- Pseudomonas aeruginosa (strain LESB58): tig, Trigger factor (B7VB77; by sequence model)
- Pseudomonas aeruginosa (strain UCBPP-PA14): tig, Trigger factor (Q02KU3; by sequence model)
- Pseudomonas entomophila (strain DSM 28517 / CCUG 61470 / CECT 7985 / L48): tig, Trigger factor (Q1ICA9; by sequence model)
- Pseudomonas fluorescens: yaaD, Probable FKBP-type 16 kDa peptidyl-prolyl cis-trans isomerase (P21863)
- Pseudomonas fluorescens (strain ATCC BAA-477 / NRRL B-23932 / Pf-5): surA, Chaperone SurA (Q4K4X7; by sequence model); tig, Trigger factor (Q4K9J5; by sequence model)
- Pseudomonas fluorescens (strain Pf0-1): surA, Chaperone SurA (Q3K5T4; by sequence model); tig, Trigger factor (Q3K9W8; by sequence model)
- Pseudomonas fluorescens (strain SBW25): tig, Trigger factor (C3JYK1; by sequence model)
- Pseudomonas paraeruginosa (strain DSM 24068 / PA7) (Pseudomonas aeruginosa (strain PA7)): tig, Trigger factor (A6V720; by sequence model)
- Pseudomonas putida (strain ATCC 47054 / DSM 6125 / CFBP 8728 / NCIMB 11950 / KT2440): tig, Trigger factor (Q88KJ1; by sequence model); surA, Chaperone SurA (Q88QT4; by sequence model)
- Pseudomonas putida (strain ATCC 700007 / DSM 6899 / JCM 31910 / BCRC 17059 / LMG 24140 / F1): tig, Trigger factor (A5W636; by sequence model)
- Pseudomonas putida (strain GB-1): tig, Trigger factor (B0KJG5; by sequence model)
- Pseudomonas putida (strain W619): tig, Trigger factor (B1J691; by sequence model)
- Pseudomonas savastanoi pv. phaseolicola (strain 1448A / Race 6) (Pseudomonas syringae pv. phaseolicola (strain 1448A / Race 6)): tig, Trigger factor (Q48KZ1; by sequence model); surA, Chaperone SurA (Q48NT5; by sequence model)
- Pseudomonas syringae pv. syringae (strain B728a): surA, Chaperone SurA (Q4ZMG7; by sequence model); tig, Trigger factor (Q4ZVM8; by sequence model)
- Pseudomonas syringae pv. tomato (strain ATCC BAA-871 / DC3000): tig, Trigger factor (Q87YR5; by sequence model); surA, Chaperone SurA (Q88A44; by sequence model)
- Pseudothermotoga lettingae (strain ATCC BAA-301 / DSM 14385 / NBRC 107922 / TMO) (Thermotoga lettingae): tig, Trigger factor (A8F755; by sequence model)
- Psychrobacter arcticus (strain DSM 17307 / VKM B-2377 / 273-4): tig, Trigger factor (Q4FQC0; by sequence model)
- Psychrobacter cryohalolentis (strain ATCC BAA-1226 / DSM 17306 / VKM B-2378 / K5): tig, Trigger factor (Q1Q8J3; by sequence model)
- Psychrobacter sp. (strain PRwf-1): tig, Trigger factor (A5WC71; by sequence model)
- Psychromonas ingrahamii (strain DSM 17664 / CCUG 51855 / 37): tig, Trigger factor (A1SUW6; by sequence model)
- Ralstonia nicotianae (strain ATCC BAA-1114 / GMI1000) (Ralstonia solanacearum): tig, Trigger factor (Q8XYP8; by sequence model); surA, Chaperone SurA (Q8Y220; by sequence model)
- Renibacterium salmoninarum (strain ATCC 33209 / DSM 20767 / JCM 11484 / NBRC 15589 / NCIMB 2235): tig, Trigger factor (A9WUW4; by sequence model)
- Rhizobium etli (strain ATCC 51251 / DSM 11541 / JCM 21823 / NBRC 15573 / CFN 42): tig, Trigger factor (Q2K952; by sequence model)
- Rhizobium etli (strain CIAT 652): tig, Trigger factor (B3PXV9; by sequence model)
- Rhizobium johnstonii (strain DSM 114642 / LMG 32736 / 3841) (Rhizobium leguminosarum bv. viciae): tig, Trigger factor (Q1MHK9; by sequence model)
- Rhizobium leguminosarum bv. trifolii (strain WSM2304): tig, Trigger factor (B5ZMH5; by sequence model)
- Rhizobium meliloti (strain 1021) (Ensifer meliloti) (Sinorhizobium meliloti): tig, Trigger factor (Q92Q12; by sequence model)
- Rhizobium rhizogenes (strain K84 / ATCC BAA-868) (Agrobacterium radiobacter): tig, Trigger factor (B9JEI6; by sequence model)
- Rhizopus delemar (strain RA 99-880 / ATCC MYA-4621 / FGSC 9543 / NRRL 43880) (Mucormycosis agent) (Rhizopus arrhizus var. delemar): cyp2, Peptidyl-prolyl cis-trans isomerase A1 (P0C1H7); cyp1, Peptidyl-prolyl cis-trans isomerase A2 (P0C1H8); cyp8, Peptidyl-prolyl cis-trans isomerase B1 (P0C1H9); cyp9, Peptidyl-prolyl cis-trans isomerase B2 (P0C1I0); cyp12, Peptidyl-prolyl cis-trans isomerase D (P0C1I1); cyp10, Peptidyl-prolyl cis-trans isomerase E (P0C1I2); cyp7, Peptidyl-prolyl cis-trans isomerase H (P0C1I3); cyp3, Peptidyl-prolyl cis-trans isomerase-like 1 (P0C1I4); cyp4, Peptidyl-prolyl cis-trans isomerase-like 3 (P0C1I5); cyp13, Peptidyl-prolyl cis-trans isomerase-like 4 (P0C1I6); cyp5, Peptidyl-prolyl cis-trans isomerase cyp5 (P0C1I7); cyp6, Peptidyl-prolyl cis-trans isomerase cyp6 (P0C1I8); cyp11, Peptidyl-prolyl cis-trans isomerase cyp11 (P0C1I9); cyp15, Peptidyl-prolyl cis-trans isomerase cyp15 (P0C1J0); cyp14, Peptidyl-prolyl cis-trans isomerase-like 2 (P0C1J1); cwc27, Peptidyl-prolyl isomerase cwc27 (P0C1J2); FKBP1, FK506-binding protein 1 (P0C1J3); FKBP2, FK506-binding protein 2A (P0C1J4); FKBP3, FK506-binding protein 2B (P0C1J5); FKBP4, FK506-binding protein 4 (P0C1J6; by similarity); FKBP5, FK506-binding protein 5 (P0C1J7); pin1, Peptidyl-prolyl cis-trans isomerase pin1 (P0C1J8)
